MNXR150670: taxoid 14beta-hydroxylase

Reaction: 10beta,14beta-dihydroxytaxa-4(20),11-dien-5alpha-yl acetate + an oxidized flavin + H2O = 10beta-hydroxytaxa-4(20),11-dien-5alpha-yl acetate + a reduced flavin + O2
Not balanced or not checked.
Compounds:
- 10beta,14beta-dihydroxytaxa-4(20),11-dien-5alpha-yl acetate (MNXM1369796; metacycM:CPD-9194), C22H34O4, charge 0, SMILES C=C1[C@@H](OC(C)=O)CC[C@@]2(C)C[C@H](O)C3=C(C)CC(O)[C@@H](C[C@H]12)C3(C)C
- an oxidized flavin (MNXM729100; chebi:60531), C12H8N4O2*, charge -1, SMILES [*]N1C2=CC(C)=C(C)C=C2N=C2C(=O)[N-]C(=O)N=C21
- H2O (WATER; mnx:WATER), H2O, charge 0, SMILES [H]O[H]
- 10beta-hydroxytaxa-4(20),11-dien-5alpha-yl acetate (MNXM1618; chebi:50436), C22H34O3, charge 0, SMILES C=C1[C@@H](OC(C)=O)CC[C@@]2(C)C[C@H](O)C3=C(C)CC[C@@H](C[C@H]12)C3(C)C
- a reduced flavin (MNXM728238; chebi:62787), C12H11N4O2*, charge 0, SMILES [*]N1C2=CC(C)=C(C)C=C2NC2=C1NC(=O)NC2=O
- O2 (MNXM735438; chebi:15379), O2, charge 0, SMILES O=O
EC numbers: 1.14.13.146 (taxoid 14beta-hydroxylase)

The same reaction in each source database:
- MetaCyc RXN-8855: 10beta-hydroxytaxa-4(20),11-dien-5alpha-yl acetate + a reduced [NADPH-hemoprotein reductase] + dioxygen => 10beta,14beta-dihydroxytaxa-4(20),11-dien-5alpha-yl acetate + an oxidized [NADPH-hemoprotein reductase] + H2O
